RHEA:56188: acetylgalactosaminyl-O-glycosyl-glycoprotein beta-1,6-N-acetylglucosaminyltransferase

Enzyme classification: EC 2.4.1.148, acetylgalactosaminyl-O-glycosyl-glycoprotein beta-1,6-N-acetylglucosaminyltransferase
Equation: 3-O-[N-acetyl-beta-D-glucosaminyl-(1->3)-N-acetyl-alpha-D-galactosaminyl]-L-seryl-[protein] + UDP-N-acetyl-alpha-D-glucosamine = 3-O-[N-acetyl-beta-D-glucosaminyl-(1->3)-[N-acetyl-beta-D-glucosaminyl-(1->6)]-N-acetyl-alpha-D-galactosaminyl]-L-seryl-[protein] + UDP + H(+)
Left side:
- 3-O-[N-acetyl-beta-D-glucosaminyl-(1->3)-N-acetyl-alpha-D-galactosaminyl]-L-seryl-[protein]: GENERIC:11691; reactive part N-acetyl-beta-D-glucosaminyl-(1->3)-N-acetyl-alpha-D-galactosaminyl-L-serine residue (CHEBI:87079)
- UDP-N-acetyl-alpha-D-glucosamine [UDP-N-acetyl-α-D-glucosamine(2−)]: CHEBI:57705; formula C17H25N3O17P2, charge -2; SMILES CC(=O)N[C@H]1[C@@H](OP(=O)([O-])OP(=O)([O-])OC[C@H]2O[C@@H](n3ccc(=O)[nH]c3=O)[C@H](O)[C@@H]2O)O[C@H](CO)[C@@H](O)[C@@H]1O
Right side:
- 3-O-[N-acetyl-beta-D-glucosaminyl-(1->3)-[N-acetyl-beta-D-glucosaminyl-(1->6)]-N-acetyl-alpha-D-galactosaminyl]-L-seryl-[protein]: GENERIC:14412; reactive part O(3)-[N-acetyl-beta-D-glucosaminyl-(1->3)-[N-acetyl-beta-D-glucosaminyl-(1->6)]-N-acetyl-alpha-D-galactosaminyl]-L-serine residue (CHEBI:139581)
- UDP [UDP(3−)]: CHEBI:58223; formula C9H11N2O12P2, charge -3; SMILES O=c1ccn([C@@H]2O[C@H](COP(=O)([O-])OP(=O)([O-])[O-])[C@@H](O)[C@H]2O)c(=O)[nH]1
- H(+) [hydron]: CHEBI:15378; formula H, charge 1; SMILES [H+]
Reaction SMILES (left to right): *N[C@@H](CO[C@H]1O[C@H](CO)[C@H](O)[C@H](O[C@@H]2O[C@H](CO)[C@@H](O)[C@H](O)[C@H]2NC(C)=O)[C@H]1NC(C)=O)C(*)=O.CC(=O)N[C@H]1[C@@H](OP(=O)([O-])OP(=O)([O-])OC[C@H]2O[C@@H](N3C=CC(=O)NC3=O)[C@H](O)[C@@H]2O)O[C@H](CO)[C@@H](O)[C@@H]1O>>*N[C@@H](CO[C@H]1O[C@H](CO[C@]2([H])O[C@H](CO)[C@@H](O)[C@H](O)[C@H]2NC(C)=O)[C@H](O)[C@H](O[C@@H]2O[C@H](CO)[C@@H](O)[C@H](O)[C@H]2NC(C)=O)[C@H]1NC(C)=O)C(*)=O.O=C1C=CN([C@@H]2O[C@H](COP(=O)([O-])OP(=O)([O-])[O-])[C@@H](O)[C@H]2O)C(=O)N1.[H+]
Status: approved, chemically balanced.
Gene Ontology function: GO:0047225 acetylgalactosaminyl-O-glycosyl-glycoprotein beta-1,6-N-acetylglucosaminyltransferase activity
Cross-references: MetaCyc 2.4.1.148-RXN; KEGG R05915

Enzymes curated in Swiss-Prot (13 proteins, 13 organisms):
- Bovine herpesvirus 4 (strain V. test) (BoHV-4) (Movar virus): Bo17, Beta-1,3-galactosyl-O-glycosyl-glycoprotein beta-1,6-N-acetylglucosaminyltransferase (Q9IZK2; experimental; PMID:10811884)
- Homo sapiens (Human): GCNT3, Beta-1,3-galactosyl-O-glycosyl-glycoprotein beta-1,6-N-acetylglucosaminyltransferase 3 (O95395; experimental; PMID:9915862)
- Bos grunniens (Wild yak) (Bos mutus grunniens): GCNT3, Beta-1,3-galactosyl-O-glycosyl-glycoprotein beta-1,6-N-acetylglucosaminyltransferase 3 (Q866Z5; by similarity)
- Bos taurus (Bovine): GCNT3, Beta-1,3-galactosyl-O-glycosyl-glycoprotein beta-1,6-N-acetylglucosaminyltransferase 3 (Q7YQE1; by similarity)
- Bovine herpesvirus 4 (BoHV-4) (Movar virus): Bo17, Beta-1,3-galactosyl-O-glycosyl-glycoprotein beta-1,6-N-acetylglucosaminyltransferase (Q80RC7; by similarity)
- Bovine herpesvirus 4 (strain DN-599) (BoHV-4) (Movar virus): Bo17, Beta-1,3-galactosyl-O-glycosyl-glycoprotein beta-1,6-N-acetylglucosaminyltransferase (Q99CW3; by similarity)
- Bovine herpesvirus 4 (strain LVR140) (BoHV-4) (Movar virus): Bo17, Beta-1,3-galactosyl-O-glycosyl-glycoprotein beta-1,6-N-acetylglucosaminyltransferase (Q805R1; by similarity)
- Bubalus bubalis (Domestic water buffalo): GCNT3, Beta-1,3-galactosyl-O-glycosyl-glycoprotein beta-1,6-N-acetylglucosaminyltransferase 3 (Q1M0V6; by similarity)
- Mus musculus (Mouse): Gcnt3, Beta-1,3-galactosyl-O-glycosyl-glycoprotein beta-1,6-N-acetylglucosaminyltransferase 3 (Q5JCT0; by similarity)
- Ovis aries (Sheep): GCNT3, Beta-1,3-galactosyl-O-glycosyl-glycoprotein beta-1,6-N-acetylglucosaminyltransferase 3 (Q866Z6; by similarity)
- Rattus norvegicus (Rat): Gcnt3, Beta-1,3-galactosyl-O-glycosyl-glycoprotein beta-1,6-N-acetylglucosaminyltransferase 3 (Q8CH87; by similarity)
- Syncerus caffer (African buffalo): GCNT3, Beta-1,3-galactosyl-O-glycosyl-glycoprotein beta-1,6-N-acetylglucosaminyltransferase 3 (Q866Z4; by similarity)
- Xenopus laevis (African clawed frog): gcnt3, Beta-1,3-galactosyl-O-glycosyl-glycoprotein beta-1,6-N-acetylglucosaminyltransferase 3 (Q5U258; by similarity)

Literature: PMID:3160388, PMID:6226356
